Type: protein
Organism: Homo sapiens

Targets:
- [this protein] represses the expression of CEBPA by transcriptional regulation (indirect). PMID 18391014
- [this protein] down-regulates CEBPA by transcriptional regulation (indirect). PMID 18391014
- [this protein] represses the expression of KLF8 by transcriptional regulation. PMID 18687676

Regulator: KLF3
Identifier: P57682
Protein name: Krueppel-like factor 3